# Prostaglandin metabolism
Organism: Homo sapiens
Source: UniProt keyword, keyword

Members (13):
HPGD, HPGDS, PLA2G4A, PRXL2B, PTGDS, PTGES, PTGES2, PTGES3, PTGIS, PTGR1, PTGS1, PTGS2, TBXAS1